Reaction: NADH (MNXM10) + acetyl-CoA (MNXM1104266) + (5Z,8Z,11Z,14Z)-eicosatetraenoyl-CoA (MNXM1104493) + H(+) (MNXM1) = (2E,7Z,10Z,13Z,16Z)-docosapentaenoyl-CoA (MNXM1103977) + CoA (MNXM727276) + NAD(+) (MNXM8) + H2O (WATER)
Mass and charge balanced.

The same reaction in each source database:
- BiGG: Acetyl-CoA + H+ + Nicotinamide adenine dinucleotide - reduced + 5,8,11,14-Eicosatetraenoyl Coenzyme A = Coenzyme A + H2O H2O + Nicotinamide adenine dinucleotide + 2,7,10,13,16-Docosapentenoyl Coenzyme A

Names: Fatty Acid Beta Oxidation (C22:5->C20:4), Mitochondrial; Fatty Acid Beta Oxidation (C22:5->C20:4), Peroxisomal

Source identifiers: BiGG FAOXC225C204m, BiGG FAOXC225C204x
MetaNetX MNXR157387
